Ligand: SY-5609
Type: synthetic organic

Targets:
- cyclin dependent kinase 12 [CDK12] (inhibitor, inhibition; pIC50 5.8; human; PMID 34726887)
- cyclin dependent kinase 7 [CDK7] (inhibitor, inhibition; pKd 7.2; human; PMID 34726887)
- cyclin dependent kinase 9 [CDK9] (inhibitor, inhibition; pIC50 5.7; human; PMID 34726887)